Organism: Homo sapiens
Source: CORUM
Cell line: HEK293 cells, infected with Sendai virus
Purification: anti tag coimmunoprecipitation
Reference: PMID 23028469

Subunits (3):
- IKBKG (inhibitor of nuclear factor kappa B kinase regulatory subunit gamma): NF-kappa-B essential modulator
- MAVS (mitochondrial antiviral signaling protein): Mitochondrial antiviral-signaling protein
- TBK1 (TANK binding kinase 1): Serine/threonine-protein kinase TBK1

Complex: IKBKG-MAVS-TBK1 complex
Upon infection with Sendai virus, TBK1 is ubiquitinated reulting in TBK1-NEMO complex formation. This complex assembles with MAVS leading to activation of TBK1 kinase activity and phosphorylation of the transcription factor, interferon response factor 3 which triggers the antiviral immune response.
Synonyms: NEMO-TBK1-MAVS complex
Functions: pattern recognition receptor signaling pathway; response to virus; positive regulation of type I interferon production; RIG-I signaling pathway; innate immune response; defense response to virus
